2-phenyl-1,3-propanediol monocarbamate:NAD+ oxidoreductase
KEGG reaction R08306

[Equation]
2-Phenyl-1,3-propanediol monocarbamate + NAD+ <=> 3-Carbamoyl-2-phenylpropionaldehyde + NADH + H+

[Compounds]
- NAD+ (C00003, C21H28N7O14P2)
- NADH (C00004, C21H29N7O14P2)
- H+ (C00080, H)
- 2-Phenyl-1,3-propanediol monocarbamate (C16586, C10H13NO3)
- 3-Carbamoyl-2-phenylpropionaldehyde (C16587, C10H11NO3)

[Substrate-product pairs]
- NAD+ / NADH (RC00001)
- 2-Phenyl-1,3-propanediol monocarbamate / 3-Carbamoyl-2-phenylpropionaldehyde (RC00099)

[Pathways]
- Drug metabolism - cytochrome P450 (map00982)

[Enzymes]
- alcohol dehydrogenase (EC 1.1.1.1)

[Orthologs]
- alcohol dehydrogenase (ADH, K00001): Arabidopsis AT1G32780, AT1G64710, AT5G24760
- S-(hydroxymethyl)glutathione dehydrogenase / alcohol dehydrogenase (frmA, ADH5, K00121): human ADH5; budding yeast SFA1; Arabidopsis AT1G22430, AT1G22440, AT4G22110, AT5G42250, HOT5; E. coli frmA
- alcohol dehydrogenase 1/7 (ADH1_7, K13951): human ADH1A, ADH1B, ADH1C, ADH7
- alcohol dehydrogenase 6 (ADH6, K13952): human ADH6
- alcohol dehydrogenase, propanol-preferring (adhP, K13953): budding yeast ADH5, ADH3, ADH2, ADH1; E. coli adhP
- alcohol dehydrogenase 4 (ADH4, K13980): human ADH4
